Ibotenic Acid
Ixodes scapularis, Comparative Toxicogenomics Database, MeSH D007051

Effects on cell and tissue processes:
- [Ibotenic Acid results in increased positive regulation of anion channel activity] which results in increased extracellularly glutamate-gated chloride channel activity, in Oocytes (PMID 29957333)
- Ibotenic Acid results in increased positive regulation of anion channel activity, in Oocytes (PMID 29957333)
